Pathway: L-homocysteine biosynthesis
Organism: Corynebacterium glutamicum (strain R)

Class: Amino-acid biosynthesis

Sub-pathway: L-homocysteine from S-adenosyl-L-homocysteine
Step 1 of 1: Adenosylhomocysteinase, gene ahcY (cgR_0861), UniProt A4QC87, EC 3.13.2.1
  S-adenosyl-L-homocysteine + H2O = L-homocysteine + adenosine [RHEA:21708]
  Cofactors: NAD(+)
  Location: Cytoplasm
  Evidence for the pathway: by sequence model
